Caption: Autophagy-related PDAC therapies associated with the neuromere signaling pathway.
Paper: Therapeutic Aspects and Molecular Targets of Autophagy to Control Pancreatic Cancer Management. Md. Ataur Rahman, et al. Biomedicines. 2022 Jun;10(6):1459. PMC9220066, F4
Pathway figure: Therapeutic Aspects and Molecular Targets of Autophagy to Control Pancreatic Cancer Management
